MNXR109856: 15,16-dihydrobiliverdin:ferredoxin oxidoreductase

Reaction: a reduced ferredoxin [iron-sulfur] cluster + biliverdin IXalpha = an oxidized ferredoxin [iron-sulfur] cluster + 15,16-dihydrobiliverdin
Not balanced or not checked.
Compounds:
- a reduced ferredoxin [iron-sulfur] cluster (MNXM169; metacycM:Reduced-ferredoxins), Fe2S2*8, charge 1, SMILES [*][*][Fe+2]1([*][*])[S-2][Fe+3]([*][*])([*][*])[S-2]1
- biliverdin IXalpha (MNXM416; chebi:57991), C33H32N4O6, charge -2, SMILES C=CC1=C(C)/C(=C/C2=N/C(=C\C3=C(CCC(=O)[O-])C(C)=C(/C=C4\NC(=O)C(C)=C4C=C)N3)C(CCC(=O)[O-])=C2C)NC1=O
- an oxidized ferredoxin [iron-sulfur] cluster (MNXM178; metacycM:Oxidized-ferredoxins), Fe2S2*8, charge 2, SMILES [*][*][Fe+3]1([*][*])[S-2][Fe+3]([*][*])([*][*])[S-2]1
- 15,16-dihydrobiliverdin (MNXM3138; chebi:57899), C33H34N4O6, charge -2, SMILES C=CC1=C(C)[C@@H](CC2=N/C(=C\C3=C(CCC(=O)[O-])C(C)=C(/C=C4\NC(=O)C(C)=C4C=C)N3)C(CCC(=O)[O-])=C2C)NC1=O
EC numbers: 1.3.7.2 (15,16-dihydrobiliverdin:ferredoxin oxidoreductase)

The same reaction in each source database:
- KEGG R05818 (15,16-dihydrobiliverdin:ferredoxin oxidoreductase): Biliverdin + Reduced ferredoxin <=> 15,16-Dihydrobiliverdin + Oxidized ferredoxin
- ModelSEED rxn06981 (15,16-dihydrobiliverdin:ferredoxin oxidoreductase; R05818): 2 H+ + Biliverdin + Reducedferredoxin = 15,16-Dihydrobiliverdin + Oxidizedferredoxin
